SCRT2 (Homo sapiens): relations recorded in Comparative Toxicogenomics Database
Pathway Commons computed the links between genes from records about chemicals. Many just mean that two genes share a chemical or a treatment in the cited papers.

SCRT2 is affected by Aflatoxin B2 alpha [PMID 30157460]; CGP 52608 [PMID 28238834]; N(alpha)-methyl-L-tryptophan [PMID 31054353]; Resveratrol [PMID 23557933]; benzo[a]pyrene [PMID 27901495]; niclosamide [PMID 36318118]; silicon dioxide [PMID 23806026].
SCRT2 is in a complex with RORA.